Menaquinone biosynthesis in Citrifermentans bemidjiense (strain ATCC BAA-1014 / DSM 16622 / JCM 12645 / Bem) (Geobacter bemidjiensis)

Class: Quinol/quinone metabolism

Sub-pathway: menaquinol from 1,4-dihydroxy-2-naphthoate
Step 2 of 2: Ubiquinone/menaquinone biosynthesis C-methyltransferase UbiE, gene ubiE (Gbem_0894), UniProt B5EFL1, EC 2.1.1.163, 2.1.1.201
  a 2-demethylmenaquinol + S-adenosyl-L-methionine = a menaquinol + S-adenosyl-L-homocysteine + H(+) [RHEA:42640]
  a 2-methoxy-6-(all-trans-polyprenyl)benzene-1,4-diol + S-adenosyl-L-methionine = a 5-methoxy-2-methyl-3-(all-trans-polyprenyl)benzene-1,4-diol + S-adenosyl-L-homocysteine + H(+) [RHEA:28286]
  Evidence for the pathway: by sequence model
